# Solute carrier family 2 (Facilitated glucose transporter), member 3 (gene SLC2A3, UniProt A2VDL2, BMDBP02151)

Organism: Bos taurus
Type: enzyme
General function: Carbohydrate transport and metabolism

## Associated metabolites
D-Glucose